Altering the Mitochondrial Fatty Acid Synthesis (mtFASII) Pathway Modulates Cellular Metabolic States and Bioactive Lipid Profiles as Revealed by Metabolomic Profiling
Altering the Mitochondrial Fatty Acid Synthesis (mtFASII) Pathway Modulates Cellular Metabolic States and Bioactive Lipid Profiles as Revealed by Metabolomic Profiling. Hayley B. Clay, et al. PLoS One. 2016;11(3):e0151171. PMC4786287, F8

Levels of metabolites from the γ-glutamyl cycle were analyzed in whole ACP KD and MECR OX cells and their respective controls using metabolomics, which included UHLC/MS/MS and GC/MS, as described in Experimental Procedures. Gamma-glutamyl cycle intermediates that were identified are indicated with arrows and a corresponding box plot. Y-axes for box plots indicate scaled intensity. Direction of metabolite level change compared to control in ACP KD cells is indicated by gray arrows, and direction of metabolite level change relative to control in MECR OX is indicated by blue arrows. In box plots, metabolite levels are shown for ACP KD cells, MECR OX cells, and their respective controls. For each box, n = 6 and open circles indicate extreme data points.

Text mining of the figure suggests these Homo sapiens genes: NDUFAB1, MECR, CTRL
